Occurrence and regulatory mechanisms of ferroptosis in a cell
Ferroptosis, a new form of cell death, and its relationships with tumourous diseases. Haitao Yu, et al. J Cell Mol Med. 2017 Apr;21(4):648-657. PMC5345622, F1

The occurrence and regulatory mechanisms of ferroptosis in a cell. Ferroptosis inducers such as erastin, sorafenib and sulfasalazine inhibit SLC7A11 insystemXc− andimpede the uptake of cystine by cells, thus leading to a decline in intracellular cysteine and a subsequent reduction in glutathione (GSH), which requires cysteine for its synthesis; this ultimately results in declination of anti‐oxidative ability of cells. Through the sulphur‐transfer pathways, cellular methionine can be used to supplement the cysteine level. As a key component in ferroptosis, GPx4 can bind with GSH and suppress cellular lipid peroxides to prevent cellular ferroptosis. Class 2 ferroptosis inducers such as RSL3 can directly suppress GPx4 to induce ferroptosis. The MVA pathway plays an important role in regulating GPx4 maturation. Iron, which is indispensable to ferroptosis, can be transported from outside to the inside of the cells by transferrin. Ironchelators can impede ferroptosis. Mitochondria are the most important organelle involved in ferroptosis; they contain six ferroptosis‐related genes and release ferroptosis‐inducing lipid peroxides through the electron transport chain. In addition, a number of intracellular molecules/proteinscan regulate ferroptosis;e.g. P53 inhibits SLC7A11 and promotes the production of lipid peroxides. HSPB1 can inhibit ferroptosis by impeding the increase in intracellular iron. Some anti‐oxidants, such as vitamin E, liproxstain‐1 and ubiquinone (Co Q10), can impede ferroptosis by directly suppressing lipid peroxides.

Text mining of the figure suggests these Homo sapiens genes: IREB2, CS, ACSF2, VDAC2, GPX4, KLHL27, TF
Text mining of the figure suggests these Mus musculus genes: Ireb2, Cs, Acsf2, Vdac2, Gpx4, Hspb1, Ipp
